Translation in Escherichia coli LF82
Subsystem of iLF82_1304, a genome-scale metabolic model of Escherichia coli LF82. It holds 1 reaction and 1 gene.

- 2 H+ + Alpha-D-Ribose 5-phosphate + Uracil => H2O + Pseudouridine 5 phosphate C9H11N2O9P in the cytosol. Pseudouridylate synthase, encoded by rluD [LF82_1900].